Reaction: neoabietadienal + NADP(+) + H2O = 2 H(+) + (5Z,7E,9E,14Z,17Z)-icosapentaenoate + NADPH
Mass and charge balanced.
Compounds:
- neoabietadienal (MNXM165010; metacycM:CPD-8711), C20H30O, charge 0, SMILES CC(C)=C1C=C2CCC3[C@](C)(CCC[C@@]3(C)C=O)[C@H]2CC1
- NADP(+) (MNXM5; chebi:58349), C21H25N7O17P3, charge -3, SMILES NC(=O)C1=CC=C[N+]([C@@H]2O[C@H](COP(=O)([O-])OP(=O)([O-])OC[C@H]3O[C@@H](N4C=NC5=C4N=CN=C5N)[C@H](OP(=O)([O-])[O-])[C@@H]3O)[C@@H](O)[C@H]2O)=C1
- H2O (WATER; mnx:WATER), H2O, charge 0, SMILES [H]O[H]
- H(+) (MNXM1; mnx:PROTON), H, charge 1, SMILES [H+]
- (5Z,7E,9E,14Z,17Z)-icosapentaenoate (MNXM4185; chebi:60025), C20H29O2, charge -1, SMILES CC/C=C\C/C=C\CCC/C=C/C=C/C=C\CCCC(=O)[O-]
- NADPH (MNXM738702; chebi:57783), C21H26N7O17P3, charge -4, SMILES NC(=O)C1=CN([C@@H]2O[C@H](COP(=O)([O-])OP(=O)([O-])OC[C@H]3O[C@@H](N4C=NC5=C4N=CN=C5N)[C@H](OP(=O)([O-])[O-])[C@@H]3O)[C@@H](O)[C@H]2O)C=CC1

The same reaction in each source database:
- ModelSEED: H2O + NADP + neoabietadienal = NADPH + 2 H+ + (5Z,7E,9E,14Z,17Z)-Eicosapentaenoate

Names: aldehyde dehydrogenase [NAD(P)+]; ALDEHYDE-DEHYDROGENASE-NADORNOP+-RXN.c.metaexp.5Z7E9E14Z17Z-EICOSAPENTAENOATE_CPD-8711_NADP_NADPH; ALDH; aldehyde:NAD(P)+ oxidoreductase; aldehyde dehydrogenase [NAD(P)(+)]
EC numbers: 1.2.1.5 (aldehyde dehydrogenase [NAD(P)(+)])
Source identifiers: ModelSEED rxn36339
MetaNetX MNXR181658
